IMP biosynthesis via de novo pathway in Bacillus licheniformis (strain ATCC 14580 / DSM 13 / JCM 2505 / CCUG 7422 / NBRC 12200 / NCIMB 9375 / NCTC 10341 / NRRL NRS-1264 / Gibson 46)

Class: Purine metabolism

Sub-pathway: 5-amino-1-(5-phospho-D-ribosyl)imidazole from N(2)-formyl-N(1)-(5-phospho-D-ribosyl)glycinamide
Step 1 of 2: Phosphoribosylformylglycinamidine synthase subunit PurL, gene purL (BLi00699), UniProt Q65MS8, EC 6.3.5.3
  N(2)-formyl-N(1)-(5-phospho-beta-D-ribosyl)glycinamide + L-glutamine + ATP + H2O = 2-formamido-N(1)-(5-O-phospho-beta-D-ribosyl)acetamidine + L-glutamate + ADP + phosphate + H(+) [RHEA:17129]
  Location: Cytoplasm
  Evidence for the pathway: by sequence model
Step 1 of 2: Phosphoribosylformylglycinamidine synthase subunit PurQ, gene purQ (BLi00698), UniProt Q65MS9, EC 6.3.5.3, 3.5.1.2
  N(2)-formyl-N(1)-(5-phospho-beta-D-ribosyl)glycinamide + L-glutamine + ATP + H2O = 2-formamido-N(1)-(5-O-phospho-beta-D-ribosyl)acetamidine + L-glutamate + ADP + phosphate + H(+) [RHEA:17129]
  L-glutamine + H2O = L-glutamate + NH4(+) [RHEA:15889]
  Location: Cytoplasm
  Function: Part of the phosphoribosylformylglycinamidine synthase complex involved in the purines biosynthetic pathway. Catalyzes the ATP-dependent conversion of formylglycinamide ribonucleotide (FGAR) and glutamine to yield formylglycinamidine ribonucleotide (FGAM) and glutamate. The FGAM synthase complex is composed of three subunits. PurQ produces an ammonia molecule by converting glutamine to glutamate. PurL transfers the ammonia molecule to FGAR to form FGAM in an ATP-dependent manner. PurS interacts with PurQ and PurL and is thought to assist in the transfer of the ammonia molecule from PurQ to PurL.
  Evidence for the pathway: by sequence model
Step 2 of 2: Phosphoribosylformylglycinamidine cyclo-ligase, gene purM (BLi00701), UniProt Q65MS6, EC 6.3.3.1
  2-formamido-N(1)-(5-O-phospho-beta-D-ribosyl)acetamidine + ATP = 5-amino-1-(5-phospho-beta-D-ribosyl)imidazole + ADP + phosphate + H(+) [RHEA:23032]
  Location: Cytoplasm
  Evidence for the pathway: by sequence model
